A compound

[Properties]
  Formula: C14H18O8
  Exact mass: 314.1002
  Mol weight: 314.29

Name of this compound: Glucovanillin
KEGG compound C19808

[Cross-references]
  CAS: 494-08-6
  PubChem: 135626275
  KNApSAcK: C00045132
